EC 3.4.24.68: tentoxilysin

Other names: tetanus neurotoxin
Class: Hydrolases (EC 3.-.-.-) > Acting on peptide bonds (peptidases) (EC 3.4.-.-) > Metalloendopeptidases (EC 3.4.24.-)
Reaction catalysed:
- Hydrolysis of 76-Gln-|-Phe-77 bond in synaptobrevin 2
Comments:
- Belongs to peptidase family M27.
Cofactors recorded on its proteins: Zn(2+) (1)

Swiss-Prot proteins (1 in 1 organisms):
- Clostridium tetani (strain Massachusetts / E88): tetX (P04958)
